Regulon: RutR2 regulon
Organism: Alteromonas macleodii 'Deep ecotype'
Source: RegPrecise 3
Regulator type: Transcription factor
Regulation mode: repressor
Size: 8 genes in 2 operons
Method: comparative genomics reconstruction; positions are relative to the first gene's start codon
Biological process: Pyrimidine utilization
Effector: Uracil
Regulator family: TetR
Regulator locus tag: MADE_00759
Regulog: RutR2 - Alteromonadales

Regulated operons:
- rutR2. Site: AATGGACCTTTTGGTTCAAT at -139 (score 5.4). Genes: rutR2 (MADE_00759): Transcriptional regulator RutR of pyrimidine catabolism, TetR family.
- rutA-rutB-rutC-rutD-rutE-rutF-MADE_00766. Site: ATTGAACCAAAAGGTCCATT at -182 (score 5.4). Genes: rutA (MADE_00760): Pyrimidine oxygenase; rutB (MADE_00761): Peroxyureidoacrylate / ureidoacrylate amido hydrolase; rutC (MADE_00762): Aminoacrylate peracid reductase; rutD (MADE_00763): Aminoacrylate hydrolase; rutE (MADE_00764): 3-hydroxy propionic acid dehydrogenase; rutF (MADE_00765): Flavin reductase; MADE_00766: methylmalonate-semialdehyde dehydrogenase.
